Nitroprusside
Sus scrofa, Comparative Toxicogenomics Database, MeSH D009599

Effects on cell and tissue processes:
- 5-(2-ethoxy-5(morpholinylacetyl)phenyl)-1,6-dihydro-1-methyl-3-propyl-7H-pyrazolo(4,3-d)pyrimidin-7-one methanesulphanate monohydrate promotes the reaction [Nitroprusside inhibits the reaction [15-Hydroxy-11 alpha,9 alpha-(epoxymethano)prosta-5,13-dienoic Acid results in increased vasoconstriction]], in Coronary Vessels (PMID 20050852)
- Nitroprusside inhibits the reaction [15-Hydroxy-11 alpha,9 alpha-(epoxymethano)prosta-5,13-dienoic Acid results in increased vasoconstriction], in Basilar Artery (PMID 27260673)
- Nitroprusside inhibits the reaction [15-Hydroxy-11 alpha,9 alpha-(epoxymethano)prosta-5,13-dienoic Acid results in increased vasoconstriction], in Coronary Vessels (PMID 20050852)
- Quercetin promotes the reaction [5-(2-ethoxy-5(morpholinylacetyl)phenyl)-1,6-dihydro-1-methyl-3-propyl-7H-pyrazolo(4,3-d)pyrimidin-7-one methanesulphanate monohydrate promotes the reaction [Nitroprusside inhibits the reaction [15-Hydroxy-11 alpha,9 alpha-(epoxymethano)prosta-5,13-dienoic Acid results in increased vasoconstriction]]], in Coronary Vessels (PMID 20050852)
- Quercetin promotes the reaction [Nitroprusside inhibits the reaction [15-Hydroxy-11 alpha,9 alpha-(epoxymethano)prosta-5,13-dienoic Acid results in increased vasoconstriction]], in Coronary Vessels (PMID 20050852)
- Nitroprusside results in increased vasodilation, in Pulmonary Artery (PMID 9702911)
